2-[(L-Alanin-3-ylcarbamoyl)methyl]-2-hydroxybutanedioate
KEGG compound C22072

## Properties
Formula: C9H14N2O8
Exact mass: 278.0750
Mol weight: 278.22

## Reactions
ATP + L-2,3-Diaminopropanoate + Citrate <=> AMP + Diphosphate + 2-[(L-Alanin-3-ylcarbamoyl)methyl]-2-hydroxybutanedioate (R12308, EC 6.3.2.54)
2-[(L-Alanin-3-ylcarbamoyl)methyl]-2-hydroxybutanedioate <=> 2-[(2-Aminoethylcarbamoyl)methyl]-2-hydroxybutanedioate + CO2 (R12309, EC 4.1.1.117)

## Pathways
Biosynthesis of various siderophores (map00975)
Metabolic pathways (map01100)
Biosynthesis of secondary metabolites (map01110)

## Modules
Staphyloferrin B biosynthesis, L-serine => staphyloferrin B (M00875)

## Cross-references
PubChem: 384585131
ChEBI: 182406
